Lysine degradation ( Lysine degradation )

Organism: Homo sapiens
Source: INOH (Pathway Commons 12) MI0036038; GO: obsolete lysine catabolic process (GO:0006554)

Contains the pathways:
- NAD+ + 4-Trimethyl-ammonio-butanal + H2O = NADH + 4-Trimethyl-ammonio-butanoic acid ( Lysine degradation ) (followed by: )
- NAD+ + 4-Trimethyl-ammonio-butanal + H2O = NADH + 4-Trimethyl-ammonio-butanoic acid ( Lysine degradation ) (followed by: )
- L-2-Amino-adipic acid + 2-Oxo-glutaric acid = 2-Oxo-adipic acid + L-Glutamic acid ( Lysine degradation )
- NAD+ + L-Saccharopine + H2O = NADH + L-2-Amino-adipate 6-semialdehyde + L-Glutamic acid ( Lysine degradation )
- N6-Acetyl-L-lysine + 2-Oxo-glutaric acid = 6-Acetamido-2-oxo-hexanoic acid + L-Glutamic acid ( Lysine degradation )
- (S)-3-Hydroxy-butanoyl-CoA = Crotonoyl-CoA + H2O ( Lysine degradation )
- 2 Acetyl-CoA = CoA + Acetoacetyl-CoA ( Lysine degradation )
- NAD+ + (S)-3-Hydroxy-butanoyl-CoA = NADH + Acetoacetyl-CoA ( Lysine degradation )
- NAD+ + L-2-Amino-adipate 6-semialdehyde + H2O = NADH + L-2-Amino-adipic acid ( Lysine degradation )

Steps, following the curated links (steps without a link are placed after those that make their inputs):

Step 1. Oxidation/reduction
Equation: 2-Oxo-glutaric acid + O2 + N6,N6,N6-Trimethyl-L-lysine -> 3-Hydroxy-N6,N6,N6-trimethyl-L-lysine + CO2 + L-Lysine
Compartment: cell
Catalysed by: TMLHE
Leads to: step 2

Step 2. Transference
Equation: 3-Hydroxy-N6,N6,N6-trimethyl-L-lysine -> 4-Trimethyl-ammonio-butanal + Glycine
Compartment: cell
Catalysed by: SHMT2 | SHMT1

Step 3. Oxidation/reduction
Equation: 2-Oxo-glutaric acid + NADH + L-Lysine -> H2O + L-Saccharopine + NAD+
Compartment: cell
Catalysed by: AASS

Step 4. Oxidation/reduction
Equation: 2-Oxo-glutaric acid + NADPH + L-Lysine -> H2O + NADP+ + L-Saccharopine
Compartment: cell
Catalysed by: AASS

Step 5. Oxidation/reduction
Equation: O2 + 4-Trimethyl-ammonio-butanoic acid + 2-Oxo-glutaric acid -> Carnitine + Succinic acid + CO2
Compartment: cell
Catalysed by: BBOX1

Step 6. Oxidation/reduction
Equation: Acceptor + Glutaryl-CoA -> Crotonoyl-CoA + Reduced acceptor
Compartment: cell
Catalysed by: GCDH
Where:
  Reduced acceptor = hydrogen donor

Members (sub-pathways included) (20): AADAT, AASDHPPT, AASS, ACAT1, ACAT2, ALDH1A1, ALDH1A2, ALDH1B1, ALDH2, ALDH3A2, ALDH7A1, ALDH9A1, BBOX1, ECHS1, EHHADH, GCDH, HADHA, SHMT1, SHMT2, TMLHE